Pathway: glycine biosynthesis
Organism: Caldicellulosiruptor saccharolyticus (strain ATCC 43494 / DSM 8903 / Tp8T 6331)

Class: Amino-acid biosynthesis

Sub-pathway: glycine from L-serine
Step 1 of 1: Serine hydroxymethyltransferase, gene glyA (Csac_2061), UniProt A4XL61, EC 2.1.2.1
  (6R)-5,10-methylene-5,6,7,8-tetrahydrofolate + glycine + H2O = (6S)-5,6,7,8-tetrahydrofolate + L-serine [RHEA:15481]
  Cofactors: pyridoxal 5'-phosphate
  Location: Cytoplasm
  Evidence for the pathway: by sequence model
